EC 2.3.1.80: cysteine-S-conjugate N-acetyltransferase (BRENDA)
Reaction: acetyl-CoA + an L-cysteine-S-conjugate = CoA + an N-acetyl-L-cysteine-S-conjugate
Class: Transferases > Acyltransferases > Transferring groups other than aminoacyl groups
Synonyms: acetyltransferase, cysteine S-conjugate N-, NAT8
KEGG pathways: Glutathione metabolism
MetaCyc pathways: 4-hydroxy-2-nonenal detoxification; glutathione-mediated detoxification I

Protein:
- Rattus norvegicus, Sus scrofa, Homo sapiens [Duffel 1985, Aigner 1996, Kraus 2000, Aigner 1994, Green 2003]
- NAT8 (Q9UHE5); Homo sapiens [Veiga-da-Cunha 2010, Deol 2017]

Natural substrates and products:
- acetyl-CoA + an S-substituted L-cysteine -> CoA + an S-substituted N-acetyl-L-cysteine (final reaction of mercapturic biosynthesis); Sus scrofa [Kraus 2000]

Substrates and products:
- besides S-benzyl-L-cysteine and leukotriene E4, enzyme is inactive on physiological amines or amino acids L-aspartate, L-lysine, L-cystine, L-methionine, L-ethionine, L-cystathionine, or L-phenylalanine, L-tyrosine, and L-tryptophan; Homo sapiens [Veiga-da-Cunha 2010]
- comparison of haloalkene-derived cysteine S-conjugates; Sus scrofa [Kraus 2000]
- no substrate: aniline, o-aminobenzoate, D-cysteine, L-methionine, L-leucine, L-phenylalanine, L-glutamate; Rattus norvegicus [Duffel 1985]
- acetyl-CoA + leukotriene E4 -> CoA + N-acetyl-leukotriene E4 (about 1% of the activity with S-benzyl-L-cysteine); Homo sapiens [Veiga-da-Cunha 2010]
- acetyl-CoA + O-benzyl-L-serine -> CoA + N-acetyl-O-benzyl-L-cysteine; Rattus norvegicus [Duffel 1985]
- acetyl-CoA + S-1-menaphthyl-L-cysteine -> CoA + N-acetyl-S-1-menaphthyl-L-cysteine; Homo sapiens [Deol 2017]
- acetyl-CoA + S-4-nitrobenzyl-L-cysteine -> CoA + ?; Sus scrofa [Aigner 1996, Aigner 1994]
- acetyl-CoA + S-4-nitrobenzyl-L-cysteine -> CoA + N-acetyl-S-4-nitrobenzyl-L-cysteine; Homo sapiens [Deol 2017]
- acetyl-CoA + S-benzyl-L-cysteine -> CoA + N-acetyl-S-benzyl-L-cysteine; Homo sapiens [Veiga-da-Cunha 2010, Deol 2017]
- acetyl-CoA + S-benzyl-L-cysteine -> CoA + N-acetyl-S-benzyl-L-cysteine (best substrate); Rattus norvegicus [Duffel 1985]
- acetyl-CoA + S-butyl-L-cysteine -> CoA + N-acetyl-S-butyl-L-cysteine; Rattus norvegicus [Duffel 1985]
- acetyl-CoA + S-ethyl-L-cysteine -> CoA + N-acetyl-S-ethyl-L-cysteine; Rattus norvegicus [Duffel 1985]
- acetyl-CoA + S-propyl-L-cysteine -> CoA + N-acetyl-S-propyl-L-cysteine; Rattus norvegicus [Duffel 1985]
- S-(1,2,3,4,4-pentachloro-butadienyl)-L-cysteine + acetyl-CoA -> N-acetyl-S-(1,2,3,4,4-pentachlorobutadienyl)-L-cysteine + CoA; Homo sapiens, Rattus norvegicus [Green 2003]

Activators (+):
- octyl glucoside (1 mM, slight stimulation, inhibitory at higher concentration); Homo sapiens [Veiga-da-Cunha 2010]

Inhibitors (-):
- not inhibitory: PMSF; Sus scrofa [Aigner 1996]
- 5,5'-dithiobis-2-nitrobenzoic acid (strong inhibition); Homo sapiens [Veiga-da-Cunha 2010]
- N-ethylmaleimide; Sus scrofa [Aigner 1996]
- octyl glucoside (10 mM, 80% residual activity. Slight activation at 1 mM); Homo sapiens [Veiga-da-Cunha 2010]
- p-chloromercuribenzoate; Sus scrofa [Aigner 1996]
- probenecid (less pronounced inhibition); Sus scrofa [Aigner 1996]

KM:
- nonradioactive assay and separation by HPLC, kinetics; Sus scrofa [Aigner 1994]
- radioactive assay; Sus scrofa [Kraus 2000]
- substitution of oxygen for sulfur as in O-benzyl-L-serine, greatly increases the apparent Km, with only slight decrease in maximal velocity; Rattus norvegicus [Duffel 1985]
- 0.023 mM for acetyl-CoA (pH 7.5, 37°C); Homo sapiens [Veiga-da-Cunha 2010]
- 0.026 mM for S-acetyl-CoA; Rattus norvegicus [Duffel 1985]
- 0.0267 mM for S-1-menaphthyl-L-cysteine (pH 7.5, 37°C); Homo sapiens [Deol 2017]
- 0.0285 mM for S-Benzyl-L-cysteine (pH 7.5, 37°C); Homo sapiens [Deol 2017]
- 0.0291 mM for S-4-nitrobenzyl-L-cysteine (pH 7.5, 37°C); Homo sapiens [Deol 2017]
- 0.063 mM for S-butyl-L-cysteine; Rattus norvegicus [Duffel 1985]
- 0.064 mM for S-Benzyl-L-cysteine (pH 7.5, 37°C); Homo sapiens [Veiga-da-Cunha 2010]
- 0.14 mM for S-Benzyl-L-cysteine; Rattus norvegicus [Duffel 1985]
- 0.176 mM for S-4-nitrobenzyl-L-cysteine; Sus scrofa [Aigner 1996]
- 0.19 mM for S-(1,2,3,4,4-pentachloro-butadienyl)-L-cysteine; Homo sapiens [Green 2003]
- 0.39 mM for S-(1,2,3,4,4-pentachloro-butadienyl)-L-cysteine; Rattus norvegicus [Green 2003]
- 0.67 mM for S-propyl-L-cysteine; Rattus norvegicus [Duffel 1985]
- 2.6 mM for O-benzyl-L-serine; Rattus norvegicus [Duffel 1985]
- 7.1 mM for S-ethyl-L-cysteine; Rattus norvegicus [Duffel 1985]

Specific activity:
- 0.394 µmol/min/mg; Rattus norvegicus [Duffel 1985]

Localisation:
- microsome; Rattus norvegicus [Duffel 1985]

Source tissue:
- kidney; Rattus norvegicus, Sus scrofa, Homo sapiens [Duffel 1985, Aigner 1996, Kraus 2000, Aigner 1994, Green 2003, Veiga-da-Cunha 2010]
- liver; Homo sapiens [Veiga-da-Cunha 2010]

Variants:
- a truncated protein starting from residue M25 shows no cysteinyl-S-conjugate N-acetyltransferase activity; Homo sapiens [Veiga-da-Cunha 2010]
- E104K (frequently found single nucleotide polymorphism, does not change enzymic activity or the expression of protein by more than 2fold); Homo sapiens [Veiga-da-Cunha 2010]
- F143S (frequently found single nucleotide polymorphism, does not change enzymic activity or the expression of protein by more than 2fold); Homo sapiens [Veiga-da-Cunha 2010]
- R149K (suppression of activity); Homo sapiens [Veiga-da-Cunha 2010]

Subunits:
- x * 29000, SDS-PAGE of recombinant protein including His-tag; Homo sapiens [Veiga-da-Cunha 2010]
- monomer (1 * 34000, SDS-PAGE); Sus scrofa [Aigner 1996]

Molecular weight:
- 29000 Da (x * 29000, SDS-PAGE of recombinant protein including His-tag); Homo sapiens [Veiga-da-Cunha 2010]
- 32000 Da (gel filtration); Sus scrofa [Aigner 1996]
- 34000 Da (1 * 34000, SDS-PAGE); Sus scrofa [Aigner 1996]

pH optimum:
- 6.5; Sus scrofa [Aigner 1996]
- 6.8-7; Rattus norvegicus [Duffel 1985]

Temperature optimum:
- 37 °C (assay at); Rattus norvegicus [Duffel 1985]

Storage:
- -20 C, stable for several months; Sus scrofa [Aigner 1996]
- 4°C, glycine/deoxyBIGCHAP buffer, pH 7.0, considerable inactivation; Sus scrofa [Aigner 1996]

Cloning:
- expression in HEK-293T cell; Homo sapiens [Veiga-da-Cunha 2010, Deol 2017]

Purification:
- amino acid analysis; Sus scrofa [Aigner 1996]
- partial; Rattus norvegicus [Duffel 1985]

Application:
- medicine (the frequently found single nucleotide polymorphisms, E104K or F143S, do not change enzymic activity or the expression of protein by more than 2fold); Homo sapiens [Veiga-da-Cunha 2010]

Names used:
- NAT8; Homo sapiens [Veiga-da-Cunha 2010, Deol 2017]

References:
[Duffel 1985] Duffel, M.W.; Jakoby, W.B. Cysteine S-conjugate N-acetyltransferase (1985), Methods Enzymol., 113, 516-521.
[Aigner 1996] Aigner, A.; Jaeger, M.; Pasternack, R.; Weber, P.; Wienke, D.; Wolf, S. Purification and characterization of cysteine-S-conjugate N-acetyltransferase from pig kidney (1996), Biochem. J., 317, 213-218.
[Kraus 2000] Kraus, T.; Uttamsingh, V.; Anders, M.W.; Wolf, S. Porcine kidney microsomal cysteine S-conjugate N-acetyltransferase-catalyzed N-acetylation of haloalkene-derived cysteine S-conjugates (2000), Drug Metab. Dispos., 28, 440-445.
[Aigner 1994] Aigner, A.; Jaeger, M.; Weber, P.; Wolf, S. A nonradioactive assay for microsomal cysteine-S-conjugate N-acetyltransferase activity by high-pressure liquid chromatography (1994), Anal. Biochem., 223, 227-231.
[Green 2003] Green, T.; Lee, R.; Farrar, D.; Hill, J. Assessing the health risks following environmental exposure to hexachlorobutadiene (2003), Toxicol. Lett., 138, 63-73.
[Veiga-da-Cunha 2010] Veiga-da-Cunha, M.; Tyteca, D.; Stroobant, V.; Courtoy, P.J.; Opperdoes, F.R.; Van Schaftingen, E. Molecular identification of NAT8 as the enzyme that acetylates cysteine S-conjugates to mercapturic acids (2010), J. Biol. Chem., 285, 18888-18898.
[Deol 2017] Deol, R.; Josephy, P. Acetylation of aromatic cysteine conjugates by recombinant human N-acetyltransferase 8 (2017), Xenobiotica, 47, 202-207 .